ALG11 (SGD:S000004993)
Organism: Saccharomyces cerevisiae S288C
Type: Gene Ontology causal activity model

Annotated activities:
- ALG11 has GDP-Man:Man(3)GlcNAc(2)-PP-Dol alpha-1,2-mannosyltransferase activity [PMID 16878994]
- ALG11 has alpha-1,2-mannosyltransferase activity [PMID 11278778]
- ALG11 acts in dolichol-linked oligosaccharide biosynthetic process [PMID 16878994]
- ALG11 acts in glycoprotein biosynthetic process [PMID 11278778]
Other statements:
- ALG11 (located in endoplasmic reticulum membrane) [PMID 11278778]